# PaaR regulon

Organism: Streptomyces coelicolor A3(2)
Source: RegPrecise 3
Regulator type: Transcription factor
Regulation mode: repressor
Size: 13 genes in 5 operons
Method: comparative genomics reconstruction; positions are relative to the first gene's start codon

Regulated operons:
Operon paaH-paaR
  Site: AGTAACCGAACGATCGGTCGGG at -74 (score 6)
  paaH (SCO3834): 3-hydroxybutyryl-CoA dehydrogenase (EC 1.1.1.157)
  paaR (SCO3833): Transcriptional regulator of phenylacetic acid degradation, TetR family
Operon paaI-paaK
  Sites: CCCAACCGACCATTCGTTCGGT at -152 (score 5); GCTAACCGAATGGTCGGTCGGG at -29 (score 5.5)
  paaI (SCO7470): Phenylacetic acid degradation protein PaaI, thioesterase
  paaK (SCO7469): Phenylacetate-coenzyme A ligase (EC 6.2.1.30)
Operon paaA-paaB-paaC-paaD-paaE
  Sites: CCCGACCGACCATTCGGTTAGC at -157 (score 5.3); ACCGAACGAATGGTCGGTTGGG at -34 (score 5.3)
  paaA (SCO7471): Phenylacetate-CoA oxygenase, PaaA subunit
  paaB (SCO7472): Phenylacetate-CoA oxygenase, PaaB subunit
  paaC (SCO7473): Phenylacetate-CoA oxygenase, PaaC subunit
  paaD (SCO7474): Phenylacetate-CoA oxygenase, PaaD subunit
  paaE (SCO7475): Probable phenylacetic acid degradation NADH oxidoreductase paaE (EC 1.-.-.-)
Operon bkdA-bkdB-bkdC
  Site: GACGACCGAACAATCGGTAGGT at -78 (score 5.5)
  bkdA (SCO3831): Branched-chain alpha-keto acid dehydrogenase, E1 component, alpha subunit (EC 1.2.4.4)
  bkdB (SCO3830): Branched-chain alpha-keto acid dehydrogenase, E1 component, beta subunit (EC 1.2.4.4)
  bkdC (SCO3829): Dihydrolipoamide acyltransferase component of branched-chain alpha-keto acid dehydrogenase complex (EC 2.3.1.168)
Operon paaZ
  Site: CCCGACCGATCGTTCGGTTACT at -106 (score 5.2)
  paaZ (SCO3835): Aldehyde dehydrogenase (EC 1.2.1.3), PaaZ

Biological process: Phenylacetic acid degradation
Effector: Phenylacetyl-CoA
Regulator family: TetR
Regulator locus tag: SCO3833
Regulog: PaaR - Actinobacteria
